A KEGG ortholog group

Functional classification
KEGG Orthology (KO) > Not Included in Pathway or Brite > Unclassified: metabolism > Enzymes with EC numbers
Enzymes > 2. Transferases > 2.1  Transferring one-carbon groups > 2.1.1  Methyltransferases > 2.1.1.300  this ortholog

The ortholog described above: pavine N-methyltransferase
KEGG ortholog K21458
EC: 2.1.1.300

References
Liscombe DK et al. Targeted metabolite and transcript profiling for elucidating enzyme function: isolation of novel N-methyltransferases from three benzylisoquinoline alkaloid-producing species. Plant J 60:729-43 (2009) doi:10.1111/j.1365-313X.2009.03980.x
